STAT5A-STAT5B complex

Organism: Homo sapiens

Reactions it takes part in
THPO-MPL-JAK2 complex + Signal transducer and activator of transcription 1-alpha/beta + STAT5A-STAT5B complex + Signal transducer and activator of transcription 3 => Signal transducer and activator of transcription 1-alpha/beta + STAT5A-STAT5B complex + Signal transducer and activator of transcription 3
STAT5A-STAT5B complex + Signal transducer and activator of transcription 1-alpha/beta + Signal transducer and activator of transcription 3 => [Signal transducer and activator of transcription 5A (STAT5A):Signal transducer and activator of transcription 5B (STAT5B)] + Signal transducer and activator of transcription 1-alpha/beta + Signal transducer and activator of transcription 3 + STAT5A-STAT5B complex
STAT5A-STAT5B complex + [Signal transducer and activator of transcription 5A (STAT5A):Signal transducer and activator of transcription 5B (STAT5B)] => STAT5A-STAT5B complex + [Signal transducer and activator of transcription 5A (STAT5A):Signal transducer and activator of transcription 5B (STAT5B)]

Subunits
Signal transducer and activator of transcription 5A (STAT5A, UniProt P42229). Carries out a dual function: signal transduction and activation of transcription. Mediates cellular responses to the cytokine KITLG/SCF and other growth factors. Mediates cellular responses to ERBB4. May mediate cellular responses to activated FGFR1, FGFR2, FGFR3 and FGFR4. Binds to the GAS element and activates PRL-induced transcription. Regulates the expression of milk proteins during lactation.
Signal transducer and activator of transcription 5B (STAT5B, UniProt P51692). Carries out a dual function: signal transduction and activation of transcription. Mediates cellular responses to the cytokine KITLG/SCF and other growth factors. Binds to the GAS element and activates PRL-induced transcription.